Targeting metabolic pathways to modulate CAR T cell function
Metabolic reprogramming of CAR T cells: a new frontier in cancer immunotherapy. Tjaša Frlic, et al. Front Immunol. 2025 Nov 19;16(NA). PMC12672542, F3

Targeting metabolic pathways to modulate CAR T cell function. Key metabolic processes in T cells can be pharmacologically regulated to enhance or restrain function. TCR signaling through CD28 and CD3ζ activates the PI3K–AKT–mTOR pathway to promote glycolysis, which can be inhibited by LY294002, IC87114, Idelalisib or Duvelisib (PI3K inhibitors), MK2206 (AKT inhibitor) and Rapamycin (mTOR inhibitor). Glucose uptake via GLUT1 and subsequent glycolysis can be blocked by 2-deoxyglucose (2DG), lactate production by Oxamate and its transport through MCT1 by AZD3965 and AR-C155858. Pyruvate entry into mitochondria via MPC can be inhibited by UK5099, whereas PDH activity is regulated by PDK, which can be inhibited by DCA. TCA cycle flux is further influenced by IDH2, targeted by Enasidenib. Glutamine metabolism to α-ketoglutarate is inhibited by 6-DON. In ETC, Metformin inhibits mitochondrial complex I, thereby reducing OXPHOS. Cholesterol esterification via ACAT1 can be blocked by Avasimibe, while activation of PPAR-α and PGC-1α enhances mitochondrial biogenesis and FAO. Additional strategies include enhancing NAD+ availability (NMT, nicotinamide and NR), promoting mitochondrial fusion (Mdivi-1), and stimulating mitophagy (Urothilin A, semaglutide and spermidine), all of which contribute to sustaining CAR T cell metabolism and function

Candidate Homo sapiens genes, from OCR of the figure and alias matching: MTOR, LDHA, ACAT1, IDH2
